Olfr1340 (MGI:MGI:3031174)
Organism: Mus musculus
Type: Gene Ontology causal activity model

Annotated activities:
- Or13p8 acts causally upstream of or within G protein-coupled receptor signaling pathway [sequence alignment: PMID 14611657]
- Or13p8 acts causally upstream of or within sensory perception of smell [sequence alignment: PMID 14611657]
- Or13p8 has olfactory receptor activity [sequence alignment: PMID 14611657]
Other statements:
- Or13p8 (located in membrane) [sequence alignment: PMID 14611657]